Pathway: glycogen biosynthesis
Organism: Anaeromyxobacter sp. (strain Fw109-5)

Class: Glycan biosynthesis

Member: Glycogen synthase, gene glgA (Anae109_0139), UniProt A7H6L1, EC 2.4.1.21
  [(1->4)-alpha-D-glucosyl](n) + ADP-alpha-D-glucose = [(1->4)-alpha-D-glucosyl](n+1) + ADP + H(+) [RHEA:18189]
  Evidence for the pathway: by sequence model
Member: Glucose-1-phosphate adenylyltransferase, gene glgC (Anae109_0101), UniProt A7H6H5, EC 2.7.7.27
  alpha-D-glucose 1-phosphate + ATP + H(+) = ADP-alpha-D-glucose + diphosphate [RHEA:12120]
  Function: Involved in the biosynthesis of ADP-glucose, a building block required for the elongation reactions to produce glycogen. Catalyzes the reaction between ATP and alpha-D-glucose 1-phosphate (G1P) to produce pyrophosphate and ADP-Glc.
  Evidence for the pathway: by sequence model
